Reaction: 2 H2O + CO2 + Succinate + Cyanidin <-> O2 + 2-Oxoglutarate + Leucocyanidin (SABIO-RK)